# RYK-WNT3A complex

Organism: Homo sapiens
Source: CORUM
Cell line: 293T cells
Purification: coimmunoprecipitation
Reference: PMID 15454084

Subunits (2):
- WNT3A (Wnt family member 3A): Protein Wnt-3a
- RYK (receptor like tyrosine kinase): Tyrosine-protein kinase RYK

Functions: Wnt signaling pathway
